YNCJ0002C (SGD:S000006557)
Organism: Saccharomyces cerevisiae S288C
Type: Gene Ontology causal activity model

Annotated activities:
- YNCJ0002C acts in translational elongation [curator inference: PMID 9023104]
- YNCJ0002C has triplet codon-amino acid adaptor activity [match to sequence model: PMID 9023104]
Other statements:
- YNCJ0002C (located in cytosol) [curator inference: PMID 9023104]